2-Amino-5-(5-nitro-2-furyl)-1,3,4-thiadiazole
KEGG compound C19189
Also called: Triafur

Properties:
- Formula: C6H4N4O3S
- Exact mass: 212.0004
- Mol weight: 212.19

Cross-references:
- CAS: 712-68-5
- PubChem: 124489861
- ChEBI: 82286
